Relations of Homo sapiens PACSIN3 in Comparative Toxicogenomics Database, through Pathway Commons
Pathway Commons computed the links between genes from records about chemicals. Many just mean that two genes share a chemical or a treatment in the cited papers.

PACSIN3 has its expression controlled by NOG [PMID 27188386].
PACSIN3 is affected by 2,2',4,4'-Tetrabromodiphenyl ether [PMID 31675489]; 2,3,7,8-tetrachlorodibenzodioxine [PMID 27913140, 34747641]; 4,4'-sulfonyldiphenol [PMID 31945527]; CGP 52608 [PMID 28238834]; Copper [PMID 20971185]; Delta(9)-tetrahydrocannabinol [PMID 29691375]; FR900359 [PMID 37730182]; N(alpha)-methyl-L-tryptophan [PMID 31054353]; S-(1,2-dichlorovinyl)-L-cysteine [PMID 35811015]; aflatoxin B1 [PMID 22100608]; benzo[a]pyrene [PMID 22228805, 27901495, 32234424]; caffeine [PMID 35688186]; copper(II) sulfate [PMID 19549813]; coumarin [PMID 35688186]; cyclosporin A [PMID 20106945, 25562108]; dorsomorphin [PMID 27188386]; doxorubicin [PMID 29803840]; entinostat [PMID 26272509, 27188386]; ivermectin [PMID 32959892]; lipopolysaccharide [PMID 35811015]; methylmercury chloride [PMID 28001369]; phenobarbital [PMID 19159669]; silicon dioxide [PMID 23806026]; sunitinib [PMID 31533062]; temozolomide [PMID 31758290].
PACSIN3 is affected by testosterone [PMID 33359661]; titanium dioxide [PMID 30910687]; urethane [PMID 28818685]; valproic acid [PMID 29154799].
PACSIN3 is in a complex with RORA.